Pathway: N(7)-methylguanine-tRNA biosynthesis
Organism: Nocardioides sp. (strain ATCC BAA-499 / JS614)

Class: tRNA modification

Member: tRNA (guanine-N(7)-)-methyltransferase, gene trmB (Noca_3919), UniProt A1SNN2, EC 2.1.1.33
  guanosine(46) in tRNA + S-adenosyl-L-methionine = N(7)-methylguanosine(46) in tRNA + S-adenosyl-L-homocysteine [RHEA:42708]
  Function: Catalyzes the formation of N(7)-methylguanine at position 46 (m7G46) in tRNA.
  Evidence for the pathway: by sequence model
